Curated chemical-gene interactions, Comparative Toxicogenomics Database (part 1 of 2)
Organism: Homo sapiens

The compound results in decreased expression of mRNA:
- IVL, KRT13, KRT5, TGM1 (PMID 8853895)
- CYP4F11 (PMID 19812349)
- HGF (PMID 11223164)

The compound results in increased activity of protein:
- CYP19A1 (PMID 16996190)
- NR1H4 (PMID 17567710)
- RARG (PMID 30639747)
- RXRA (PMID 21543282)
- STS (PMID 16178010)

The compound results in increased expression of mRNA:
- CYP19A1 (PMID 16996190)
- CYP26A1 (PMID 15589975)
- NRL (PMID 16854989)
- SCD (PMID 11397803)
- TGM2 (PMID 10910994)

The compound results in increased expression of protein:
- BAX, CASP3 (PMID 16109544)
- NRL (PMID 16854989)
- TGM2 (PMID 16158052)

The compound results in decreased expression of protein:
- CCND1, CCND3 (PMID 16273314)
- BCL2 (PMID 16109544)
- CYP4F11 (PMID 19812349)

The compound results in increased expression of:
- BAX, CASP3 (PMID 16909596)

The compound results in decreased expression of:
- BCL2 (PMID 16909596)

The compound results in increased stability of protein:
- CDKN1B (PMID 11348869)

The compound results in decreased secretion of protein:
- HGF (PMID 11223164)

The compound results in decreased phosphorylation of protein:
- RB1 (PMID 16273314)

Interactions in context:
- [the compound co-treated with Chir 99021 co-treated with 3-(4-pyridyl)-1H-indole co-treated with Hydrocortisone co-treated with EGF protein co-treated with FGF9 protein] results in increased expression of A2M mRNA (PMID 34480604)
- [the compound co-treated with Chir 99021 co-treated with 3-(4-pyridyl)-1H-indole co-treated with Hydrocortisone co-treated with EGF protein co-treated with FGF9 protein] results in decreased expression of ABCC1 mRNA (PMID 34480604)
- [the compound co-treated with Chir 99021 co-treated with 3-(4-pyridyl)-1H-indole co-treated with Hydrocortisone co-treated with EGF protein co-treated with FGF9 protein] results in increased expression of ACSL5 mRNA (PMID 34480604)
- [the compound co-treated with Chir 99021 co-treated with 3-(4-pyridyl)-1H-indole co-treated with Hydrocortisone co-treated with EGF protein co-treated with FGF9 protein] results in decreased expression of ACTN2 mRNA (PMID 34480604)
- [the compound co-treated with Chir 99021 co-treated with 3-(4-pyridyl)-1H-indole co-treated with Hydrocortisone co-treated with EGF protein co-treated with FGF9 protein] results in decreased expression of AFP mRNA (PMID 34480604)
- AKT1 protein results in decreased susceptibility to the compound (PMID 16417524)
- [the compound co-treated with Chir 99021 co-treated with 3-(4-pyridyl)-1H-indole co-treated with Hydrocortisone co-treated with EGF protein co-treated with FGF9 protein] results in decreased expression of ALB mRNA (PMID 34480604)
- [the compound co-treated with Chir 99021 co-treated with 3-(4-pyridyl)-1H-indole co-treated with Hydrocortisone co-treated with EGF protein co-treated with FGF9 protein] results in decreased expression of ALDOA mRNA (PMID 34480604)
- [the compound co-treated with Chir 99021 co-treated with 3-(4-pyridyl)-1H-indole co-treated with Hydrocortisone co-treated with EGF protein co-treated with FGF9 protein] results in increased expression of AMHR2 mRNA (PMID 34480604)
- [the compound co-treated with Chir 99021 co-treated with 3-(4-pyridyl)-1H-indole co-treated with Hydrocortisone co-treated with EGF protein co-treated with FGF9 protein] results in increased expression of ANXA1 mRNA (PMID 34480604)
- [the compound co-treated with Chir 99021 co-treated with 3-(4-pyridyl)-1H-indole co-treated with Hydrocortisone co-treated with EGF protein co-treated with FGF9 protein] results in decreased expression of APOA1 mRNA (PMID 34480604)
- [the compound co-treated with Chir 99021 co-treated with 3-(4-pyridyl)-1H-indole co-treated with Hydrocortisone co-treated with EGF protein co-treated with FGF9 protein] results in increased expression of ASCL1 mRNA (PMID 34480604)
- [the compound co-treated with Chir 99021 co-treated with 3-(4-pyridyl)-1H-indole co-treated with Hydrocortisone co-treated with EGF protein co-treated with FGF9 protein] results in increased expression of BMP5 mRNA (PMID 34480604)
- [the compound co-treated with Chir 99021 co-treated with 3-(4-pyridyl)-1H-indole co-treated with Hydrocortisone co-treated with EGF protein co-treated with FGF9 protein] results in increased expression of CAMK2B mRNA (PMID 34480604)
- the compound inhibits the reaction [[[PDGFB protein binds to PDGFB protein] which co-treated with INS protein] results in increased expression of CCNA2 protein] (PMID 11348869)
- the compound promotes the reaction [Tetradecanoylphorbol Acetate results in increased expression of CCNA2 protein] (PMID 12421932)
- the compound inhibits the reaction [[[PDGFB protein binds to PDGFB protein] which co-treated with INS protein] results in increased expression of CCND1 protein] (PMID 11348869)
- the compound promotes the reaction [Tetradecanoylphorbol Acetate results in increased expression of CCND3 protein] (PMID 12421932)
- the compound promotes the reaction [Tetradecanoylphorbol Acetate results in increased expression of CCNE1 protein] (PMID 12421932)
- [the compound co-treated with Chir 99021 co-treated with 3-(4-pyridyl)-1H-indole co-treated with Hydrocortisone co-treated with EGF protein co-treated with FGF9 protein] results in decreased expression of CDC20 mRNA (PMID 34480604)
- [the compound co-treated with Chir 99021 co-treated with 3-(4-pyridyl)-1H-indole co-treated with Hydrocortisone co-treated with EGF protein co-treated with FGF9 protein] results in increased expression of CDH10 mRNA (PMID 34480604)
- the compound inhibits the reaction [[[PDGFB protein binds to PDGFB protein] which co-treated with INS protein] results in decreased expression of CDKN1B protein] (PMID 11348869)
- the compound promotes the reaction [Tetradecanoylphorbol Acetate results in decreased expression of CDKN2B protein] (PMID 12421932)
- [the compound co-treated with Chir 99021 co-treated with 3-(4-pyridyl)-1H-indole co-treated with Hydrocortisone co-treated with EGF protein co-treated with FGF9 protein] results in increased expression of CEACAM6 mRNA (PMID 34480604)
- [the compound co-treated with Chir 99021 co-treated with 3-(4-pyridyl)-1H-indole co-treated with Hydrocortisone co-treated with EGF protein co-treated with FGF9 protein] results in decreased expression of CIDEC mRNA (PMID 34480604)
- [the compound co-treated with Chir 99021 co-treated with 3-(4-pyridyl)-1H-indole co-treated with Hydrocortisone co-treated with EGF protein co-treated with FGF9 protein] results in increased expression of COL3A1 mRNA (PMID 34480604)
- [the compound co-treated with Chir 99021 co-treated with 3-(4-pyridyl)-1H-indole co-treated with Hydrocortisone co-treated with EGF protein co-treated with FGF9 protein] results in decreased expression of CRYAB mRNA (PMID 34480604)
- [the compound co-treated with Chir 99021 co-treated with 3-(4-pyridyl)-1H-indole co-treated with Hydrocortisone co-treated with EGF protein co-treated with FGF9 protein] results in increased expression of CYP24A1 mRNA (PMID 34480604)
- AGN 193109 inhibits the reaction [the compound results in increased expression of CYP26A1 mRNA] (PMID 15589975)
- [the compound co-treated with Chir 99021 co-treated with 3-(4-pyridyl)-1H-indole co-treated with Hydrocortisone co-treated with EGF protein co-treated with FGF9 protein] results in increased expression of CYP26B1 mRNA (PMID 34480604)
- [the compound co-treated with Chir 99021 co-treated with 3-(4-pyridyl)-1H-indole co-treated with Hydrocortisone co-treated with EGF protein co-treated with FGF9 protein] results in increased expression of CYP3A5 mRNA (PMID 34480604)
- [the compound co-treated with Chir 99021 co-treated with 3-(4-pyridyl)-1H-indole co-treated with Hydrocortisone co-treated with EGF protein co-treated with FGF9 protein] results in increased expression of DCC mRNA (PMID 34480604)
- [the compound co-treated with Chir 99021 co-treated with 3-(4-pyridyl)-1H-indole co-treated with Hydrocortisone co-treated with EGF protein co-treated with FGF9 protein] results in increased expression of DCN mRNA (PMID 34480604)
- [the compound co-treated with Chir 99021 co-treated with 3-(4-pyridyl)-1H-indole co-treated with Hydrocortisone co-treated with EGF protein co-treated with FGF9 protein] results in increased expression of DCX mRNA (PMID 34480604)
- [the compound co-treated with Chir 99021 co-treated with 3-(4-pyridyl)-1H-indole co-treated with Hydrocortisone co-treated with EGF protein co-treated with FGF9 protein] results in increased expression of DHRS9 mRNA (PMID 34480604)
- [the compound co-treated with Chir 99021 co-treated with 3-(4-pyridyl)-1H-indole co-treated with Hydrocortisone co-treated with EGF protein co-treated with FGF9 protein] results in increased expression of DNAJB1 mRNA (PMID 34480604)
- [the compound co-treated with Chir 99021 co-treated with 3-(4-pyridyl)-1H-indole co-treated with Hydrocortisone co-treated with EGF protein co-treated with FGF9 protein] results in increased expression of EBF1 mRNA (PMID 34480604)
- [the compound co-treated with Chir 99021 co-treated with 3-(4-pyridyl)-1H-indole co-treated with Hydrocortisone co-treated with EGF protein co-treated with FGF9 protein] results in increased expression of EBF3 mRNA (PMID 34480604)
- [the compound co-treated with Chir 99021 co-treated with 3-(4-pyridyl)-1H-indole co-treated with Hydrocortisone co-treated with EGF protein co-treated with FGF9 protein] results in decreased expression of ECSCR mRNA (PMID 34480604)
- [the compound co-treated with Chir 99021 co-treated with 3-(4-pyridyl)-1H-indole co-treated with Hydrocortisone co-treated with EGF protein co-treated with FGF9 protein] results in decreased expression of EGLN3 mRNA (PMID 34480604)
- [the compound co-treated with Chir 99021 co-treated with 3-(4-pyridyl)-1H-indole co-treated with Hydrocortisone co-treated with EGF protein co-treated with FGF9 protein] results in decreased expression of ELAVL3 mRNA (PMID 34480604)
- [the compound co-treated with Chir 99021 co-treated with 3-(4-pyridyl)-1H-indole co-treated with Hydrocortisone co-treated with EGF protein co-treated with FGF9 protein] results in decreased expression of ELAVL4 mRNA (PMID 34480604)
- [the compound co-treated with Chir 99021 co-treated with 3-(4-pyridyl)-1H-indole co-treated with Hydrocortisone co-treated with EGF protein co-treated with FGF9 protein] results in decreased expression of ESRG mRNA (PMID 34480604)
- [the compound co-treated with Chir 99021 co-treated with 3-(4-pyridyl)-1H-indole co-treated with Hydrocortisone co-treated with EGF protein co-treated with FGF9 protein] results in decreased expression of FGB mRNA (PMID 34480604)
- [the compound co-treated with Chir 99021 co-treated with 3-(4-pyridyl)-1H-indole co-treated with Hydrocortisone co-treated with EGF protein co-treated with FGF9 protein] results in decreased expression of FLT1 mRNA (PMID 34480604)
- [the compound co-treated with Chir 99021 co-treated with 3-(4-pyridyl)-1H-indole co-treated with Hydrocortisone co-treated with EGF protein co-treated with FGF9 protein] results in decreased expression of FOXD3 mRNA (PMID 34480604)
- [the compound co-treated with Chir 99021 co-treated with 3-(4-pyridyl)-1H-indole co-treated with Hydrocortisone co-treated with EGF protein co-treated with FGF9 protein] results in decreased expression of FOXG1 mRNA (PMID 34480604)
- [the compound co-treated with Chir 99021 co-treated with 3-(4-pyridyl)-1H-indole co-treated with Hydrocortisone co-treated with EGF protein co-treated with FGF9 protein] results in decreased expression of GCLC mRNA (PMID 34480604)
- [the compound co-treated with Chir 99021 co-treated with 3-(4-pyridyl)-1H-indole co-treated with Hydrocortisone co-treated with EGF protein co-treated with FGF9 protein] results in decreased expression of GPX2 mRNA (PMID 34480604)
- [the compound co-treated with Chir 99021 co-treated with 3-(4-pyridyl)-1H-indole co-treated with Hydrocortisone co-treated with EGF protein co-treated with FGF9 protein] results in decreased expression of GSTA1 mRNA (PMID 34480604)
- [the compound co-treated with Chir 99021 co-treated with 3-(4-pyridyl)-1H-indole co-treated with Hydrocortisone co-treated with EGF protein co-treated with FGF9 protein] results in decreased expression of GSTA2 mRNA (PMID 34480604)
- [the compound co-treated with Chir 99021 co-treated with 3-(4-pyridyl)-1H-indole co-treated with Hydrocortisone co-treated with EGF protein co-treated with FGF9 protein] results in decreased expression of GSTP1 mRNA (PMID 34480604)
- [the compound co-treated with Chir 99021 co-treated with 3-(4-pyridyl)-1H-indole co-treated with Hydrocortisone co-treated with EGF protein co-treated with FGF9 protein] results in decreased expression of H2BC14 mRNA (PMID 34480604)
- [the compound co-treated with Chir 99021 co-treated with 3-(4-pyridyl)-1H-indole co-treated with Hydrocortisone co-treated with EGF protein co-treated with FGF9 protein] results in decreased expression of HES5 mRNA (PMID 34480604)
- [the compound co-treated with Chir 99021 co-treated with 3-(4-pyridyl)-1H-indole co-treated with Hydrocortisone co-treated with EGF protein co-treated with FGF9 protein] results in decreased expression of HMOX1 mRNA (PMID 34480604)
- [the compound co-treated with Chir 99021 co-treated with 3-(4-pyridyl)-1H-indole co-treated with Hydrocortisone co-treated with EGF protein co-treated with FGF9 protein] results in decreased expression of LCK mRNA (PMID 34480604)
- [the compound co-treated with Chir 99021 co-treated with 3-(4-pyridyl)-1H-indole co-treated with Hydrocortisone co-treated with EGF protein co-treated with FGF9 protein] results in decreased expression of MAFG mRNA (PMID 34480604)
- [the compound co-treated with Chir 99021 co-treated with 3-(4-pyridyl)-1H-indole co-treated with Hydrocortisone co-treated with EGF protein co-treated with FGF9 protein] results in decreased expression of MMP1 mRNA (PMID 34480604)
- [the compound co-treated with Chir 99021 co-treated with 3-(4-pyridyl)-1H-indole co-treated with Hydrocortisone co-treated with EGF protein co-treated with FGF9 protein] results in decreased expression of MYL4 mRNA (PMID 34480604)
- [the compound co-treated with Chir 99021 co-treated with 3-(4-pyridyl)-1H-indole co-treated with Hydrocortisone co-treated with EGF protein co-treated with FGF9 protein] results in decreased expression of NQO1 mRNA (PMID 34480604)
- [the compound co-treated with Chir 99021 co-treated with 3-(4-pyridyl)-1H-indole co-treated with Hydrocortisone co-treated with EGF protein co-treated with FGF9 protein] results in decreased expression of PLN mRNA (PMID 34480604)
- [the compound co-treated with Chir 99021 co-treated with 3-(4-pyridyl)-1H-indole co-treated with Hydrocortisone co-treated with EGF protein co-treated with FGF9 protein] results in decreased expression of POU5F1 mRNA (PMID 34480604)
- [the compound co-treated with Chir 99021 co-treated with 3-(4-pyridyl)-1H-indole co-treated with Hydrocortisone co-treated with EGF protein co-treated with FGF9 protein] results in decreased expression of SCARB1 mRNA (PMID 34480604)
- [the compound co-treated with Chir 99021 co-treated with 3-(4-pyridyl)-1H-indole co-treated with Hydrocortisone co-treated with EGF protein co-treated with FGF9 protein] results in decreased expression of SERPINA1 mRNA (PMID 34480604)
- [the compound co-treated with Chir 99021 co-treated with 3-(4-pyridyl)-1H-indole co-treated with Hydrocortisone co-treated with EGF protein co-treated with FGF9 protein] results in decreased expression of SFRP2 mRNA (PMID 34480604)
- [the compound co-treated with Chir 99021 co-treated with 3-(4-pyridyl)-1H-indole co-treated with Hydrocortisone co-treated with EGF protein co-treated with FGF9 protein] results in decreased expression of SOX1 mRNA (PMID 34480604)
- [the compound co-treated with Chir 99021 co-treated with 3-(4-pyridyl)-1H-indole co-treated with Hydrocortisone co-treated with EGF protein co-treated with FGF9 protein] results in decreased expression of SOX2 mRNA (PMID 34480604)
- [the compound co-treated with Chir 99021 co-treated with 3-(4-pyridyl)-1H-indole co-treated with Hydrocortisone co-treated with EGF protein co-treated with FGF9 protein] results in decreased expression of SPTSSB mRNA (PMID 34480604)
- [the compound co-treated with Chir 99021 co-treated with 3-(4-pyridyl)-1H-indole co-treated with Hydrocortisone co-treated with EGF protein co-treated with FGF9 protein] results in decreased expression of SRXN1 mRNA (PMID 34480604)
- [the compound co-treated with Chir 99021 co-treated with 3-(4-pyridyl)-1H-indole co-treated with Hydrocortisone co-treated with EGF protein co-treated with FGF9 protein] results in decreased expression of TM4SF4 mRNA (PMID 34480604)
- [the compound co-treated with Chir 99021 co-treated with 3-(4-pyridyl)-1H-indole co-treated with Hydrocortisone co-treated with EGF protein co-treated with FGF9 protein] results in decreased expression of TTR mRNA (PMID 34480604)
- [the compound co-treated with Chir 99021 co-treated with 3-(4-pyridyl)-1H-indole co-treated with Hydrocortisone co-treated with EGF protein co-treated with FGF9 protein] results in decreased expression of UGT2A3 mRNA (PMID 34480604)
- [the compound co-treated with Chir 99021 co-treated with 3-(4-pyridyl)-1H-indole co-treated with Hydrocortisone co-treated with EGF protein co-treated with FGF9 protein] results in increased expression of EMX2 mRNA (PMID 34480604)

Compound: 4-(2-(5,6,7,8-tetrahydro-5,5,8,8-tetramethyl-2-naphthalenyl)-1-propenyl)benzoic acid (MeSH C038864)
